EC 3.2.1.39: glucan endo-1,3-beta-D-glucosidase (BRENDA) (part 1 of 9)
Reaction: hydrolysis of (1->3)-beta-D-glucosidic linkages in (1->3)-beta-D-glucans
Class: Hydrolases > Glycosylases > Glycosidases, i.e. enzymes that hydrolyse O- and S-glycosyl compounds
Synonyms: (1-3)-beta-D-glucan endohydrolase, (1-3)-beta-D-glucanase, (1-3)-beta-glucanase GI, (1->3)-beta-glucan endohydrolase, (1->3)-beta-glucan endohydrolase BGN13.1, (1->3)-beta-glucan endohydrolase GI, (1->3)-beta-glucan endohydrolase GII, (1->3)-beta-glucan endohydrolase GIII, (1->3)-beta-glucan endohydrolase GIV, (1->3)-beta-glucan endohydrolase GV, (1->3)-beta-glucan endohydrolase GVI, (1->3)-beta-glucanase, (1->3)-beta-glucanase A1, (1->3)-beta-glucanase BGN13.1, (1->3)-beta-glucanase isoenzyme GI, (1->3)-beta-glucanase isoenzyme GII, (1->3)-beta-glucanase isoenzyme GIII, (1->3)-beta-glucanase isoenzyme GIV, (1->3)-beta-glucanase isoenzyme GV, (1->3)-beta-glucanase isoenzyme GVI, (13)-beta-glucan 3-glucanohydrolase, (13)-beta-glucan endohydrolase, 1,3-beta-D-glucanase, 1,3-beta-glucan 3-glucanohydrolase, 1,3-beta-glucan hydrolase, 1,3-beta-glucanase, 1,3-beta-glucanase I, Acidic beta-1,3-glucanase, acidic endo-beta-1,3-glucanase, AkLam36, Anther-specific protein A6, Ban-Gluc, Basic beta-1,3-endoglucanase BGN13.1, Basic beta-1,3-glucanase, beta-(1-3)-glucanase, beta-1,3 glucanase, beta-1,3-endoglucanase, Beta-1,3-endoglucanase GI, Beta-1,3-endoglucanase GII, Beta-1,3-endoglucanase GIII, Beta-1,3-endoglucanase GIV, Beta-1,3-endoglucanase GV, Beta-1,3-endoglucanase GVI, Beta-1,3-endoglucanase, basic, beta-1,3-glucan hydrolase, beta-1,3-glucanase, beta-1,3-glucanase I, beta-1,3-glucanase II, beta-glucanase, Bgl2, BglF, BglII, BglS27, CaENG, callase, CC1G_04051, Cel17A, EGase1, EGase2, EGase3, endo-(1,3)-beta-D-glucanase, endo-(1-3)-beta-glucanase, endo-(13)-beta-D-glucanase, endo-1,3-beta-D-glucanase, endo-1,3-beta-glucanase, endo-1,3-beta-glucosidase, endo-1,3-glucanase, endo-1,3;4-beta-glucanase, endo-beta-1,3-glucanase, Endo23, Eng, eng1, Eng2, Eng2 protein, EngA, Engl1, exo-beta-1,3-glucanase, Fra e 9.01 allergen, Gbl2a, Gbl2b, Gbl2c, Gbl2d, Gbl2e, Gbl2f, Gbl3, GH family 81 beta-1,3-glucanase, Glu1, GluA, GLUB20-2, glucan endo-1,3-beta-glucosidase, Glucanase GLA, Glucanase GLB, glucanase LIV, glucanase Lo, HdLam33, kitalase, LAM, Lam81A, LamA, laminaranase, laminarinase, Lic16A, lytic beta-(1-3)-glucanase I, lytic beta-(1-3)-glucanase II, Mo enzyme, More, oligo-1,3-glucosidase, OsGlu1, OsGlu2, PCEng2p, PfLamA, PpGns1, PR-2B, PR-35, PR-36, PR-37, Rv0315, SLam, TLam, TmLam, VIT_05s0077g01150, VIT_206s0061g00120, VIT_208s0007g06060, YlCrh1Sp, YlCrh2Sp, ZgLamA
BRENDA pathways: cellulose degradation
KEGG pathways: Starch and sucrose metabolism
MetaCyc pathways: cellulose degradation II (fungi)

Protein in Cellulosimicrobium cellulans: studied in [Salazar 2001]; bglII (O68641) (formerly Oerskovia xanthineolytica, strain LLG109) [Salazar 2006]; enzyme comprises a catalytic domain of the glycoside hydrolase family 16 and a C-terminal carbohydrate-binding module family 13 [Tanabe 2011]; G1ED17 [Oda 2018]; G1ED17 (i.e. Arthrobacter luteus) [Li 2018]; P22222 (i.e. Arthrobacter luteus) [Hantani 2018]
Natural substrates and products in Cellulosimicrobium cellulans: curdlan + H2O -> glucobiose + glucotriose (degradation) [Li 2018]; cGluE shows high endo-beta-(1->3) glucanase activity and low beta-1,4 and beta-1,6 glucanase activities with broad substrate specificity for glucan, including curdlan, laminarin and beta-(1->3)/(1->6)-glucan, and the highest catalytic activity for curdlan. The enzyme exerts beta-(1->3)-glucan-degrading activity [Li 2018]
Substrates and products in Cellulosimicrobium cellulans: laminarin + H2O -> ? [Salazar 2001, Tanabe 2011]; carboxymethyl-curdlan + H2O -> ? [Salazar 2006]; laminarin + H2O -> D-glucose + ? [Salazar 2006]; lichenan + H2O -> D-glucose + ? [Salazar 2006]; zymosan A + H2O -> ? [Salazar 2006]; laminariheptaose + H2O -> ? [Tanabe 2011]; laminaripentaose + H2O -> ? [Tanabe 2011]; no substrate: laminaribiose or laminaritriose, carboxymethyl cellulose, chitin, and pustulan [Tanabe 2011]; laminarihexaose + H2O -> ? [Oda 2018]; barley beta-glucan + H2O -> ? (16.20% activity compared to curdlan) [Li 2018]; curdlan + H2O -> glucobiose + glucotriose (beta-(1->3)-(glucose), substrate from Agrobacterium sp., recombinant CcGluE hydrolyses curdlan powder effectively. The hydrolytic products of curdlan are glucan oligosaccharides with degrees of polymerisation of 2-13, and the main products are glucobiose and glucotriose, overview) [Li 2018]; laminarin + H2O -> ? (beta-(1->3)-glucose, 44.47% activity compared to curdlan) [Li 2018]; cGluE shows high endo-beta-(1->3) glucanase activity and low beta-1,4 and beta-1,6 glucanase activities with broad substrate specificity for glucan, including curdlan, laminarin and beta-(1->3)/(1->6)-glucan, e.g. chitosan from crab shell and water-soluble starch from Ipomoea batatas, and the highest catalytic activity for curdlan. Degradation mode analysis indicates that CcGluE is more likely to hydrolyse glucopentaose and reveals that CcGluE is an endoglucanase. Curdlan is insoluble because of its special structure, which greatly limits the efficiency of the enzyme degradation of curdlan, but a homogenising pre-treatment method with curdlan, improves the degradation efficiency of CcGluE for curdlan powder by 7.1fold, overview. No activity with inulin, microcrystalline cellulose, carboxymethylcellulose, gel-chitin, and alpha-chitin [Li 2018]; zymosan + H2O -> ? (beta-(1->3)-glucose, substrate from Saccharomyces cerevisiae, 9.11% activity compared to curdlan) [Li 2018]; laminaribiose + H2O -> ? (wild-type enzyme performs glucosidase activity on laminarioligosaccharides, while the mutant performs transglycosylation) [Hantani 2018]; laminaritriose + H2O -> ? (wild-type enzyme performs glucosidase activity on laminarioligosaccharides, while the mutant performs transglycosylation) [Hantani 2018]
Metals and ions in Cellulosimicrobium cellulans: Co2+ (9% activation at 1 mM) [Li 2018]; Mn2+ (20% activation at 1 mM) [Li 2018]; no or poor effects by 1 mM of Ba2+, Zn2+, Ni2+, Ca2+, and Mg2+, no effect by 1-100 mM K+ [Li 2018]
Inhibitors (-) in Cellulosimicrobium cellulans: Cu2+ (86% inhibition at 1 mM) [Li 2018]; Fe2+ (20% inhibition at 1 mM) [Li 2018]; Fe3+ (72% inhibition at 1 mM) [Li 2018]; poor or no effects by 1 mM of DTT, urea, EDTA, Triton X-100, and Tween20 [Li 2018]; Na+ (24% inhibition at 0.7 M) [Li 2018]; SDS (94.5% inhibition at 1 mM) [Li 2018]
KM in Cellulosimicrobium cellulans: 0.688 mM for Laminarin (pH 8.0, 37°C) [Salazar 2001]; 0.35 mM for Laminarin (mutant enzyme F160L, at 37°C) [Salazar 2006]; 0.41 mM for Laminarin (wild type enzyme, at 37°C) [Salazar 2006]; 0.44 mM for Laminarin (mutant enzyme T149A/A344V, at 37°C) [Salazar 2006]; 0.46 mM for Laminarin (mutant enzyme G145D, at 37°C) [Salazar 2006]; 0.48 mM for Laminarin (mutant enzyme T149A/G145D/A344V, at 37°C) [Salazar 2006]; 0.2 mM for Laminariheptaose (recombinant catalytic domain, pH 7.0, 25°C) [Tanabe 2011]; 0.32 mM for Laminaripentaose (native enzyme, pH 7.0, 25°C) [Tanabe 2011]; 0.36 mM for Laminaripentaose (recombinant catalytic domain, pH 7.0, 25°C) [Tanabe 2011]; 0.75 mM for Laminariheptaose (native enzyme, pH 7.0, 25°C) [Tanabe 2011]; Michaelis-Menten kinetics, Km for curdlan is 10 mg/ml [Li 2018]
kcat in Cellulosimicrobium cellulans: 14.88 s-1 for Laminarin (pH 8.0, 37°C) [Salazar 2001]; 2.1 s-1 for Laminarin (mutant enzyme T149A/A344V, at 37°C) [Salazar 2006]; 35.9 s-1 for Laminarin (wild type enzyme, at 37°C) [Salazar 2006]; 51.5 s-1 for Laminarin (mutant enzyme F160L, at 37°C) [Salazar 2006]; 62.4 s-1 for Laminarin (mutant enzyme G145D, at 37°C) [Salazar 2006]; 72.8 s-1 for Laminarin (mutant enzyme T149A/A344V, at 37°C) [Salazar 2006]; 126.6 s-1 for Laminarin (mutant enzyme T149A/G145D/A344V, at 37°C) [Salazar 2006]; 138 s-1 for Laminarin (mutant enzyme T149A/G145D/A344V, at 37°C) [Salazar 2006]; 30 s-1 for Laminariheptaose (recombinant catalytic domain, pH 7.0, 25°C) [Tanabe 2011]; 42 s-1 for Laminaripentaose (recombinant catalytic domain, pH 7.0, 25°C) [Tanabe 2011]; 69 s-1 for Laminariheptaose (native enzyme, pH 7.0, 25°C) [Tanabe 2011]; 75 s-1 for Laminaripentaose (native enzyme, pH 7.0, 25°C) [Tanabe 2011]
kcat/KM in Cellulosimicrobium cellulans: 93 mM-1 s-1 for Laminariheptaose (native enzyme, pH 7.0, 25°C) [Tanabe 2011]; 118 mM-1 s-1 for Laminaripentaose (recombinant catalytic domain, pH 7.0, 25°C) [Tanabe 2011]; 156 mM-1 s-1 for Laminariheptaose (recombinant catalytic domain, pH 7.0, 25°C) [Tanabe 2011]; 237 mM-1 s-1 for Laminaripentaose (native enzyme, pH 7.0, 25°C) [Tanabe 2011]
Specific activity in Cellulosimicrobium cellulans: 8 µmol/min/mg (pH 8.0, 37°C) [Salazar 2001]; 49.1 µmol/min/mg (wild type enzyme, at 37°C, using laminarin as the substrate) [Salazar 2006]; 70.3 µmol/min/mg (mutant enzyme F160L, at 37°C, using laminarin as the substrate) [Salazar 2006]; 80.6 µmol/min/mg (mutant enzyme T149A/A344V, at 37°C, using laminarin as the substrate) [Salazar 2006]; 96.2 µmol/min/mg (mutant enzyme G145D, at 37°C, using laminarin as the substrate) [Salazar 2006]; 162.7 µmol/min/mg (mutant enzyme T149A/G145D/A344V, at 37°C, using laminarin as the substrate) [Salazar 2006]; 8 µmol/min/mg (recombinant catalytic domain, pH 7.0, 25°C) [Tanabe 2011]; 8.47 µmol/min/mg (native enzyme, pH 7.0, 25°C) [Tanabe 2011]
Function in Cellulosimicrobium cellulans: evolution (the enzyme belongs to the glycoside hydrolase (GH)16 family of endo-beta-(1->3)-glucanases) [Li 2018]; in-silico analysis of the mechanism of degradation by enzyme CcGluE, overview [Li 2018]; malfunction (substitution of catalytic residue E119 in glycosidase results in the loss of hydrolytic activity) [Hantani 2018]; residue Glu119 acts as a nucleophile in the endo-1,3-beta-glucanase reaction and has an effect on the balance between hydrolysis and transglycosylation [Hantani 2018]
Source tissue in Cellulosimicrobium cellulans: commercial preparation (Tunicase, a crude enzyme preparation from Cellulosimicrobium cellulans DK-1) [Tanabe 2011]
Variants in Cellulosimicrobium cellulans: F160L (increased activity) [Salazar 2006]; G145D (increased activity) [Salazar 2006]; T149A/A344V (increased activity) [Salazar 2006]; T149A/G145D/A344V (increased activity) [Salazar 2006]; E119A (variant of catalytic domain, significant decrease in hydrolytic activity for laminarin) [Tanabe 2011]; E119A/Ldel (variant of catalytic domain with deletion of the Gly/Ser-rich linker, Ser244-Thr256, no expression of protein) [Tanabe 2011]; M123del (variant of catalytic domain, significant decrease in hydrolytic activity for laminarin) [Tanabe 2011]; E119A (inactive) [Oda 2018]; E119G (site-directed mutagenesis, glucosidase inactive catalytic residue mutant, the mutant shows transglycosylation activity toward laminarioligosaccharides. The hydrolytic as well as transglycosylation activities of E119G decrease with the decrease in temperature, but the ratio of transglycosylation products increases. The enzymatic activity of E119G toward laminaritriose in the presence of glucose is abolished, while the addition of laminaribiose evidently increases the transglycosylation products such as laminaritetraose and laminaripentaose) [Hantani 2018]
Subunits in Cellulosimicrobium cellulans: x * 43000, recombinant protein with his6-tag, SDS-PAGE [Salazar 2001]; x * 41000, SDS-PAGE, x * 40798, MALDI-TOF [Tanabe 2011]; x * 44344, sequence calculation, x * 44000, recombinant enzyme, SDS-PAGE [Li 2018]; structure comparisons [Li 2018]
Molecular weight in Cellulosimicrobium cellulans: 43000 Da (x * 43000, recombinant protein with his6-tag, SDS-PAGE) [Salazar 2001]; 40000 Da (SDS-PAGE) [Salazar 2006]; 40798 Da (x * 41000, SDS-PAGE, x * 40798, MALDI-TOF) [Tanabe 2011]; 41000 Da (x * 41000, SDS-PAGE, x * 40798, MALDI-TOF) [Tanabe 2011]
pH optimum in Cellulosimicrobium cellulans: 4.6 [Li 2018]
pH range in Cellulosimicrobium cellulans: 3-10 (native enzyme) [Tanabe 2011]; 4 (loss of activity below, recombinant catalytic domain) [Tanabe 2011]; 4-9.6 (over 50% activity within this range, profile overview) [Li 2018]; 4-8.5 (activity range, lower activity at pH 8.0-8.5) [Hantani 2018]
Temperature optimum in Cellulosimicrobium cellulans: 50 °C [Li 2018]
Temperature range in Cellulosimicrobium cellulans: 80 °C (over 60% of maximal activity within this range, profile overview) [Li 2018]
pI in Cellulosimicrobium cellulans: 6 (isoelectric focusing) [Salazar 2001]; 6.33 (sequence calculation) [Li 2018]
pH stability in Cellulosimicrobium cellulans: 4.6-8.6 (purified recombinant enzyme, 48 h, over 80% activity remaining) [Li 2018]
Thermal stability in Cellulosimicrobium cellulans: 70 °C (10 min, complete loss of activity both for catalytic domain and native enzyme) [Tanabe 2011]; 20-60 °C (purified recombinant enzyme, pH 4.6, 2 h, over 80% activity remaining) [Li 2018]; 70-80 °C (purified recombinant enzyme, pH 4.6, 2 h, about 65% activity remaining) [Li 2018]
Crystal structure in Cellulosimicrobium cellulans: in complex with laminarihexaose, single wavelength anomalous dispersion method, using a Na2AuCl4 derivative [Oda 2018]; to 1.66 A resolution, and modeling of laminarihexaose into the substrate-binding cleft. The substrates bind to the subsites -1 to -3 with the highest affinity, while the part bound to the reducing end will be hydrolyzed. Comparison of the endo-1,3-beta-glucanase catalytic domain with other known GH16 enzyme structures [Oda 2018]
Cloning in Cellulosimicrobium cellulans: expressed in Escherichia coli BL21(DE3) cells [Salazar 2006]; expression of catalytic domain Ala1-Thr256 in Escherichia coli [Tanabe 2011]; gene CcGluE, DNA and amino acid sequence determination and analysis, sequence comparisons, recombinant expression of C-terminally His6-tagged enzyme in Escherichia coli strain BL21(DE3) [Li 2018]
Purification in Cellulosimicrobium cellulans: recombinant enzyme with His6-tag, expression in Escherichia coli [Salazar 2001]; nickel metal affinity chromatography [Salazar 2006]; both native enzyme and recombinant catalytic domain [Tanabe 2011]; recombinant C-terminally His6-tagged enzyme from Escherichia coli strain BL21(DE3) by nickel affinity chromatography [Li 2018]
Names used in Cellulosimicrobium cellulans: beta-1,3-glucanase [Salazar 2006, Li 2018]; BglII [Salazar 2006]; endo-beta-1,3-glucanase [Oda 2018]; CcGluE [Li 2018]; endo-beta-1->3-glucanase [Li 2018]; endo-1,3-beta-glucanase [Hantani 2018]

Protein in Pyrococcus furiosus: studied in [van Lieshout 2004, Koutsopoulos 2005, Chiaraluce 2007]; lamA (O73951) [Ilari 2009, Gueguen 1997, Przybysz 2014]; gene lamA [Ippel 2010]
Substrates and products in Pyrococcus furiosus: besides endo-activity, enzyme has some exo-activity, and catalyzes hydrolysis of mixed-linked oligosaccharides with both beta-1,3 and beta-1,4 specificities [van Lieshout 2004]; beta-glucan + H2O -> ? [Chiaraluce 2007]; laminarin + H2O -> D-glucose + ? [Chiaraluce 2007]; laminarin + H2O -> ? [Ilari 2009, Przybysz 2014]; lichenan + H2O -> ? [Ilari 2009]; barley beta-glucan + H2O -> ? (main linkage type beta-1,3-1,4(Glc), about 10% of the specific activity compared to laminarin) [Gueguen 1997]; laminarin + H2O -> ? (main linkage type beta-1,3-(Glc). The enzyme cleaves laminarin randomly, yielding glucose, laminaribiose, and higher laminari-oligosaccharides) [Gueguen 1997]; lichenan + H2O -> ? (main linkage type beta-1,3-1,4(Glc), about 10% of the specific activity compared to laminarin) [Gueguen 1997]; no activity with cellulose, xylan and chitin [Gueguen 1997]
Metals and ions in Pyrococcus furiosus: Ca2+ (one ion per monomer, crystallization data) [Ilari 2009]; Ca2+ (contains one calcium ion for each monomer. The calcium ion is located on the opposite side with respect to the catalytic cleft) [Ilari 2009]; Ca2+ (bound to the enzyme. Calcium binding results in relatively small chemical shift changes in a region distant from the active site of pfLamA and thus causes only minor conformational modifications. Removal of calcium does not significantly alter the denaturation temperature of pfLamA, implying that calcium does not stabilize the enzyme against global unfolding) [Ippel 2010]
Inhibitors (-) in Pyrococcus furiosus: Laminarin [Przybysz 2014]
Ki in Pyrococcus furiosus: 3.5 mM for Laminarin (pH 6.5, 90°C, S296C variant immobilized on beads of 0.02-0.04 mM size) [Przybysz 2014]; 6.5 mM for Laminarin (pH 6.5, 90°C, soluble S296C variant) [Przybysz 2014]; 22.7 mM for Laminarin (pH 6.5, 90°C, S296C variant immobilized on beads of 0.063-0.09 mM size) [Przybysz 2014]
KM in Pyrococcus furiosus: for Laminarin (2.8 mg/ml, pH 6.5, 80°C, wild-type enzyme. 3.5 mg/ml, pH 6.5, 80°C, mutant enzyme delMet174) [Gueguen 1997]; for lichenan (4.7 mg/ml, pH 6.5, 80°C, wild-type enzyme. 4.9 mg/ml, pH 6.5, 80°C, mutant enzyme delMet174) [Gueguen 1997]; 0.2 mM for Laminarin (pH 6.5, 90°C, soluble S296C variant) [Przybysz 2014]; 0.77 mM for Laminarin (pH 6.5, 90°C, S296C variant immobilized on beads of 0.02-0.04 mM size) [Przybysz 2014]; 1 mM for Laminarin (pH 6.5, 90°C, S296C variant immobilized on beads of 0.063-0.09 mM size) [Przybysz 2014]; 2.9 mM for Laminarin (pH 6.5, 90°C, S296C variant immobilized on beads of 0.15-0.3 mM size) [Przybysz 2014]
Specific activity in Pyrococcus furiosus: 11.1 µmol/min/mg (wild-type, substrate lichenan, 40°C) [Ilari 2009]; 102.8 µmol/min/mg (mutant lacking residues 72-75, substrate lichenan, 80°C) [Ilari 2009]; 115.7 µmol/min/mg (mutant lacking residues 72-75, substrate lichenan, 40°C) [Ilari 2009]; 115.7 µmol/min/mg (wild-type, substrate lichenan, 70°C) [Ilari 2009]; 126.8 µmol/min/mg (wild-type, substrate laminarin, 40°C) [Ilari 2009]; 141.4 µmol/min/mg (mutant lacking residues 72-75, substrate laminarin, 40°C) [Ilari 2009]; 185 µmol/min/mg (wild-type, substrate lichenan, 80°C) [Ilari 2009]; 249 µmol/min/mg (mutant lacking residues 72-75, substrate laminarin, 80°C) [Ilari 2009]; 263.6 µmol/min/mg (mutant lacking residues 72-75, substrate lichenan, 70°C) [Ilari 2009]; 334.3 µmol/min/mg (mutant lacking residues 72-75, substrate laminarin, 70°C) [Ilari 2009]; 659.3 µmol/min/mg (wild-type, substrate laminarin, 70°C) [Ilari 2009]; 1087 µmol/min/mg (wild-type, substrate laminarin, 80°C) [Ilari 2009]
Localisation in Pyrococcus furiosus: extracellular (the enzyme is secreted to the culture medium) [Ippel 2010]
Variants in Pyrococcus furiosus: E170A (severely reduced hydrolytic activity, active as a glycosynthase catalysing condensation of alpha-laminaribiosyl fluoride to different acceptors) [van Lieshout 2004]; D287A (decreased activity) [Chiaraluce 2007]; E53A (decreased activity) [Chiaraluce 2007]; E53A/D287A (decreased activity) [Chiaraluce 2007]; delI72-G75 (deletion mutant, lacking residues 72-75, hydrolyses the mixed-linkage beta-1,3-1,4-glucan lichenan at 40°C and 70°C 10times more efficiently than the wiild-type protein. At 80°C, the specific activity of the D-loop mutant is reduced significantly relative to that of the wild-type with both laminarin and lichenan) [Ilari 2009]; deletion mutant lacking resiudes 72-75 hydrolyzes the mixed-linkgae beta-(1-3)-(1-4)-glucan lichenan 10times more efficiently than wild-type [Ilari 2009]; delMet174 (the specific activities of the mutant LamA, on both laminarin and lichenan, is about 10fold lower than the respective wild-type value. The methionine deletion leads to an enzyme with 13.1% of wild-type Vmax and a slightly higher Km on laminarin as a substrate. With lichenan as substrate, the mutant LamA has 7.9% of the wild-type Vmax and the same Km value) [Gueguen 1997]; S296C (the immobilized S296C variant shows extreme pH stability and can be repeatedly used at 60°C without significant activity loss of activity) [Przybysz 2014]
Subunits in Pyrococcus furiosus: x * 30135, mass spectrometry [Ippel 2010]; LamA NMR, differential scanning calorimetry, and mass spectrometry structure determination and analysis, modelling, overview [Ippel 2010]
Molecular weight in Pyrococcus furiosus: 30135 Da (x * 30135, mass spectrometry) [Ippel 2010]
pH optimum in Pyrococcus furiosus: 6-6.5 [Gueguen 1997]; 6.5 (assay at) [Przybysz 2014]
pH range in Pyrococcus furiosus: 4.5-8 (pH 4.5: about 75% of maximal activity, pH 8.0: about 55% of maximal activity) [Gueguen 1997]
Temperature optimum in Pyrococcus furiosus: 104 °C [Ippel 2010]; 80 °C (assay at) [Gueguen 1997]; 100-105 °C [Gueguen 1997]; 90 °C (assay at) [Przybysz 2014]
Temperature range in Pyrococcus furiosus: 62-104 °C (active at 62°C, most active at 104°C, not active at 20°C) [Ippel 2010]; 80-115 °C (80°C: about 50% of maximal activity, 115°C: about 30% of maximal activity) [Gueguen 1997]
pH stability in Pyrococcus furiosus: 4-6 (60°C, 48 h, incubation does not significantly reduce the activity of the immobilized S296C variant) [Przybysz 2014]; 10 (60°C, 48 h, incubation does not significantly reduce the activity of the immobilized S296C variant) [Przybysz 2014]
Thermal stability in Pyrococcus furiosus: 80 °C (110 h, stable) [Gueguen 1997]; 90 °C (half-life: 64 h) [Gueguen 1997]; 100 °C (half-life: 19 h) [Gueguen 1997]; 110 °C (half-life: 15 min) [Gueguen 1997]; 60 °C (bifunctional immobilized S296C enzyme shows high operational stability and pH stability at 60°C) [Przybysz 2014]
Stability in Pyrococcus furiosus: operational stability of the immobilized S296C variant is optimal with milled beads suggesting applicability of the immobilized enzyme on the smallest particles for continuous substrate conversion under industrially relevant conditions. S296C bound to the large beads shows a somewhat lower operational stability [Przybysz 2014]
Crystal structure in Pyrococcus furiosus: hanging drop vapour diffusion technique at 20°C, crystal structure is determined at 2.1 A resolution by molecular replacement [Ilari 2009]; to 2.1 A resolution, determination by molecular replacement. Structure reveals a kink of six residues at the entrance of the catalytic cleft [Ilari 2009]
Cloning in Pyrococcus furiosus: expressed in Escherichia coli strain BL21(DE3) [Chiaraluce 2007]; expression in Escherichia coli [Ilari 2009, Przybysz 2014]; overexpressed in Escherichia coli using the T7-expression system [Gueguen 1997]
Purification in Pyrococcus furiosus: native LamA from culture medium by hydrophobic interaction chromatography and gel filtration [Ippel 2010]
Renaturation in Pyrococcus furiosus: characterization of folded and denatured states of the protein upon heat and chemical treatment, identification of a number of conformational states [Koutsopoulos 2005]; refolding is started by 20fold dilution of the unfolding mixture, at 20°C, into solutions of buffer containing decreasing guanidinium chloride concentrations [Chiaraluce 2007]
Names used in Pyrococcus furiosus: endo-beta-1,3-glucanase [Chiaraluce 2007, Ippel 2010, Gueguen 1997]; PfLamA [Ilari 2009, Ippel 2010]; LamA [Gueguen 1997]

Protein in Streptomyces sp.: studied in [Bielecki 1984, Beyer 1984]; bglS27 (C3VPJ1) (gene bglS27) [Shi 2010]; curdlan-hydrolyzing strain Mo is separated from soil [Kurakake 2013]
Natural substrates and products in Streptomyces sp.: laminarin + H2O -> ? [Shi 2010]; BglS27 preferentially catalyzes the hydrolysis of glucans with a beta-1,3-linkage using an endolytic mode of action [Shi 2010]; curdlan + H2O -> laminarioligosaccharides + laminaribiose (the enzyme hydrolyzes selectively curdlan containing only beta-1,3 linkages; product: hydrolysis of curdlan powder results in the accumulation of laminaribiose) [Kurakake 2013]
Substrates and products in Streptomyces sp.: 3-O-beta-D-Glc-D-Glc-D-Glc-D-Glc + H2O -> ? (laminaritetraose) [Bielecki 1984]; 3-O-beta-D-Glc-D-Glc-D-Glc-D-Glc-D-Glc + H2O -> ? (laminaripentaose) [Bielecki 1984]; beta-glucan + H2O -> ? (from yeast) [Bielecki 1984]; laminarin + H2O -> D-glucose + ? [Bielecki 1984, Beyer 1984]; periodate-oxidized laminarin + H2O -> ? [Bielecki 1984]; beta-glucan + H2O -> ? (Barley beta-glucan, 1,3-1,4-beta-glucose monomers, high activity) [Shi 2010]; laminarin + H2O -> ? (1,3-beta-glucose monomers, best substrate) [Shi 2010]; lichenan + H2O -> ? (1,3-1,4-beta-glucose monomers, high activity) [Shi 2010]; no activity with oat spelt xylan and carboxymethyl cellulose [Shi 2010]; Laminaria digitata laminarin + H2O -> laminarioligosaccharides (contains a small amount of beta-1,6 linkages compared with curdlan) [Kurakake 2013]; laminariheptaose + H2O -> laminaripentaose + laminaribiose [Kurakake 2013]; laminarihexaose + H2O -> laminaritetraose + laminaribiose [Kurakake 2013]; laminaripentaose + H2O -> laminaritriose + laminaribiose [Kurakake 2013]; Eisenia bicyclis laminarin, with a higher amount of beta-1,6-linkages, is no substrate for the enzyme. Trisaccharide is inevitably released from the hydrolysis of laminarioligosaccharides with 5 to 7 degrees of polymerization. Although the enzyme cleaves off disaccharide from tetrasaccharide, the reaction rate is lower than those of laminaripentaose to laminariheptaose. The results indicate that the active site of Mo endo-beta-1,3-glucanase can efficiently recognize glucosyl residue chain of greater than laminaripentaose and hydrolyzes the beta-1,3 linkage between the 3rd and 4th glucosyl residue [Kurakake 2013]
Metals and ions in Streptomyces sp.: Co2+ (14.1% activation at 1 mM, 30% at 5 mM) [Shi 2010]; Mn2+ (20.4% activation at 1 mM) [Shi 2010]
Activators (+) in Streptomyces sp.: 2-mercaptoethanol (9,6-10% activation at 1-5 mM) [Shi 2010]
Inhibitors (-) in Streptomyces sp.: Ca2+ (loss of 11.5% activity at 5 mM) [Shi 2010]; Cr3+ (loss of 11.6% activity at 5 mM) [Shi 2010]; Cu2+ (loss of 24.4% activity at 5 mM) [Shi 2010]; EDTA [Shi 2010]; Fe2+ (loss of 22.6% activity at 5 mM) [Shi 2010]; Mn2+ (loss of 24.2% activity at 5 mM) [Shi 2010]; Zn2+ (loss of 22.0% activity at 5 mM) [Shi 2010]
KM in Streptomyces sp.: 1.89 mg/ml for laminarin, recombinant enzyme [Shi 2010]
Specific activity in Streptomyces sp.: 0.22 µmol/min/mg [Beyer 1984]; 236 µmol/min/mg (purified recombinant enzyme, substrate laminarin) [Shi 2010]
Function in Streptomyces sp.: physiological function (BglS27 has the ability to inhibit the growth of phytopathogenic fungi Rhizoctonic solani and Fusarium oxysporum and some mycotoxin-producing fungi Fusarium crookwellense and Paecilomyces variotii) [Shi 2010]; the enzyme's N-terminal amino acid sequence is VTPPDISVTN [Kurakake 2013]
Localisation in Streptomyces sp.: extracellular [Beyer 1984]; extracellular (the enzyme is secreted) [Kurakake 2013]
Source tissue in Streptomyces sp.: cell culture [Bielecki 1984]; culture filtrate [Beyer 1984]
Post-translational modification in Streptomyces sp.: glycoprotein [Bielecki 1984]
Subunits in Streptomyces sp.: x * 42700, about, sequence calculation [Shi 2010]; the encoded protein comprises a catalytic module of glycosyl hydrolase family 16, a short glycine linker region, and a family 13 carbohydrate-binding module [Shi 2010]; x * 36000, SDS-PAGE [Kurakake 2013]
Molecular weight in Streptomyces sp.: 35000 Da (gel filtration) [Beyer 1984]; 42700 Da (x * 42700, about, sequence calculation) [Shi 2010]; 36000 Da (x * 36000, SDS-PAGE) [Kurakake 2013]
pH optimum in Streptomyces sp.: 5.7 [Bielecki 1984]; 5.5 (recombinant enzyme) [Shi 2010]; 6 [Kurakake 2013]
pH range in Streptomyces sp.: 5-9 (activity range) [Shi 2010]
Temperature optimum in Streptomyces sp.: 65 °C [Bielecki 1984]; 65 °C (recombinant enzyme) [Shi 2010]; 60 °C [Kurakake 2013]
pH stability in Streptomyces sp.: 5-8 (stable at) [Kurakake 2013]
Thermal stability in Streptomyces sp.: 60 °C (purified recombinant enzyme, over 80% activity remaining after 30 min) [Shi 2010]; 70-80 °C (purified recombinant enzyme, over 40% activity remaining after 30 min) [Shi 2010]; 50 °C (stable up to) [Kurakake 2013]
Cloning in Streptomyces sp.: gene bglS27, DNA and amino acid sequence determination and analysis, expression of C-terminally His6-tagged enzyme in Escherichia coli strain BL21(DE3) [Shi 2010]
Purification in Streptomyces sp.: to homogeneity, 4step chromatography [Bielecki 1984]; to homogeneity, repeated gel filtration steps [Beyer 1984]; recombinant His6-tagged BglS27 from Escherichia coli strain BL21(DE3) by nickel affinity chromatography [Shi 2010]; native extracellular enzyme from culture filtrate by ammonium sulfate fractionation, gel filtration, and anion exchange chromatography [Kurakake 2013]
Application in Streptomyces sp.: agriculture (BglS27 is a good candidate for utilization in biotechnological applications such as plant protection, feed, and food preservation) [Shi 2010]; biotechnology (BglS27 is a good candidate for utilization in biotechnological applications such as plant protection, feed, and food preservation) [Shi 2010]; food industry (BglS27 is a good candidate for utilization in biotechnological applications such as plant protection, feed, and food preservation) [Shi 2010]
Names used in Streptomyces sp.: BglS27 [Shi 2010]; endo-1,3-beta-D-glucanase [Shi 2010]; the bacterial enzyme belongs to glycosylhydrolase family GH16 [Shi 2010]; beta-1,3-glucanase [Kurakake 2013]; Mo enzyme [Kurakake 2013]

References:
[Bielecki 1984] Bielecki, S.; Antczak, T.; Galas, E. beta-1,3-Glucanase from Streptomyces sp. 1228 (1984), Eur. Congr. Biotechnol., 2, 489-496.
[Beyer 1984] Beyer, M.; Diekmann, H. The laminarinase system of Streptomyces sp. ATCC 11238 (1984), Appl. Microbiol. Biotechnol., 20, 207-212.
[Salazar 2001] Salazar, O.; Molitor, J.; Lienqueo, M.E.; Asenjo, J.A. Overproduction, purification, and characterization of beta-1,3-glucanase type II in Escherichia coli (2001), Protein Expr. Purif., 23, 219-225.
[van Lieshout 2004] van Lieshout, J.; Faijes, M.; Nieto, J.; van der Oost, J.; Planas, A. Hydrolase and glycosynthase activity of endo-1,3-beta-glucanase from the thermophile Pyrococcus furiosus (2004), Archaea, 1, 285-292.
[Koutsopoulos 2005] Koutsopoulos, S.; van der Oost, J.; Norde, W. Conformational studies of a hyperthermostable enzyme (2005), FEBS J., 272, 5484-5496.
[Chiaraluce 2007] Chiaraluce, R.; Florio, R.; Angelaccio, S.; Gianese, G.; van Lieshout, J.F.; van der Oost, J.; Consalvi, V. Tertiary structure in 7.9 M guanidinium chloride--the role of Glu53 and Asp287 in Pyrococcus furiosus endo-beta-1,3-glucanase (2007), FEBS J., 274, 6167-6179.
[Salazar 2006] Salazar, O.; Basso, C.; Barba, P.; Orellana, C.; Asenjo, J.A. Improvement of the lytic properties of a beta-1,3-glucanase by directed evolution (2006), Mol. Biotechnol., 33, 211-220.
[Ilari 2009] Ilari, A.; Fiorillo, A.; Angelaccio, S.; Florio, R.; Chiaraluce, R.; van der Oost, J.; Consalvi, V. Crystal structure of a family 16 endoglucanase from the hyperthermophile Pyrococcus furiosus - structural basis of substrate recognition (2009), FEBS J., 276, 1048-1058.
[Shi 2010] Shi, P.; Yao, G.; Yang, P.; Li, N.; Luo, H.; Bai, Y.; Wang, Y.; Yao, B. Cloning, characterization, and antifungal activity of an endo-1,3-beta-D-glucanase from Streptomyces sp. S27 (2010), Appl. Microbiol. Biotechnol., 85, 1483-1490.
[Ippel 2010] Ippel, J.H.; Koutsopoulos, S.; Nabuurs, S.M.; van Berkel, W.J.; van der Oost, J.; van Mierlo, C.P. NMR characterization of a 264-residue hyperthermostable endo-beta-1,3-glucanase (2010), Biochem. Biophys. Res. Commun., 391, 370-375.
[Tanabe 2011] Tanabe, Y.; Oda, M. Molecular characterization of endo-1,3-beta-glucanase from Cellulosimicrobium cellulans: Effects of carbohydrate-binding module on enzymatic function and stability (2011), Biochim. Biophys. Acta, 1814, 1713-1719.
[Gueguen 1997] Gueguen, Y.; Voorhorst, W.G.; van der Oost, J.; de Vos, W.M. Molecular and biochemical characterization of an endo-beta-1,3-glucanase of the hyperthermophilic archaeon Pyrococcus furiosus (1997), J. Biol. Chem., 272, 31258-31264.
[Przybysz 2014] Przybysz, A.; Volmer, A.A.; Westphal, A.H.; van Berkel, W.J. Bifunctional immobilization of a hyperthermostable endo-beta-1,3-glucanase (2014), Appl. Microbiol. Biotechnol., 98, 1155-1163.
[Kurakake 2013] Kurakake, M.; Yamanouchi, Y.; Kinohara, K.; Moriyama, S. Enzymatic Properties of beta-1,3-glucanase from Streptomyces sp. Mo (2013), J. Food Sci., 78, C502-C506.
[Oda 2018] Oda, M.; Inaba, S.; Kamiya, N.; Bekker, G.J.; Mikami, B. Structural and thermodynamic characterization of endo-1,3-beta-glucanase Insights into the substrate recognition mechanism (2018), Biochim. Biophys. Acta, 1866, 415-425 .
[Li 2018] Li, K.; Chen, W.; Wang, W.; Tan, H.; Li, S.; Yin, H. Effective degradation of curdlan powder by a novel endo-beta-1->3-glucanase (2018), Carbohydr. Polym., 201, 122-130 .
[Hantani 2018] Hantani, Y.; Motoki, S.; Miyagawa, A.; Yamamura, H.; Oda, M. Transglycosylation activity of catalytic domain mutant of endo-1,3-beta-glucanase from Cellulosimicrobium cellulans (2018), Protein Pept. Lett., 25, 734-739 .